Autoimmune Lymphoproliferative Syndrome Type 2B
Organism: Homo sapiens
Source: DisGeNet, disease

Members (4):
1. CASP8, FAS, FASLG, NRAS